A KEGG ortholog group

[Pathways]
* ABC transporters (map02010)

[Functional classification]
* KEGG Orthology (KO) > Brite Hierarchies > Protein families: signaling and cellular processes > Transporters
* Transporters > ABC transporters, prokaryotic type > Phosphate and amino acid transporters > Neutral amino acid transporter

This ortholog is neutral amino acid transport system ATP-binding protein.
KEGG ortholog K11957
Symbol: natA

[Genes in model organisms]
* Synechocystis sp. PCC 6803: natA

[Cross-references]
* COG: COG0411
* TC: 3.A.1.4.2 3.A.1.4.6

[References]
* Quintero MJ et al. Identification of genes encoding amino acid permeases by inactivation of selected ORFs from the Synechocystis genomic sequence. Genome Res 11:2034-40 (2001) doi:10.1101/gr.196301
* Picossi S et al. ABC-type neutral amino acid permease N-I is required for optimal diazotrophic growth and is repressed in the heterocysts of Anabaena sp. strain PCC 7120. Mol Microbiol 57:1582-92 (2005) doi:10.1111/j.1365-2958.2005.04791.x
